# Combined pituitary hormone deficiency
KEGG disease H02036
Category: Endocrine and metabolic disease

Combined pituitary hormone deficiency (CPHD) is a rare disorder that is characterized by the impaired production of growth hormone (GH) and one or more other pituitary hormones. Currently reported genes include PROP1, POU1F1, HESX1, LHX3, LHX4, and OTX2. Mutations of these transcription factor genes cause a wide range of pituitary phenotypes, from severe life-threatening CPHD to isolated GH deficiency.

Genes:
  (CPHD1) POU1F1 (POU class 1 homeobox 1)
  (CPHD2) PROP1 (PROP paired-like homeobox 1)
  (CPHD3) LHX3 (LIM homeobox 3)
  (CPHD4) LHX4 (LIM homeobox 4)
  (CPHD5) HESX1 (HESX homeobox 1)
  (CPHD6) OTX2 (orthodenticle homeobox 2)
  (CPHD7) RNPC3 (RNA binding region (RNP1, RRM) containing 3)
  (CPHD8) ROBO1 (roundabout guidance receptor 1)

Pathways:
  Growth hormone synthesis, secretion and action (hsa04935)
  Signaling pathways regulating pluripotency of stem cells (hsa04550)
  IGSF CAM signaling (hsa04517)

Networks:
  GHRH-GH-IGF signaling (nt06324)
  IgSF CAM signaling (nt06546)

Parent group:
  Growth hormone deficiency
  Hypopituitarism

Classification:
  Human diseases in ICD-11 classification > 05 Endocrine, nutritional or metabolic diseases > Endocrine diseases > Disorders of the pituitary hormone system > 5A61  Hypofunction or certain other specified disorders of pituitary gland
  Pathway-based classification of diseases > Cellular processes > nt06546  IgSF CAM signaling
  Pathway-based classification of diseases > Endocrine system > nt06324  GHRH-GH-IGF signaling

Cross-references:
  ICD-11: 5A61.0
  MeSH: C567803 C563172 C536710 C567492
  OMIM: 613038 262600 221750 262700 613986 618160 620303

References:
  De Rienzo F et al. Frequency of genetic defects in combined pituitary hormone deficiency: a systematic review and analysis of a multicentre Italian cohort. Clin Endocrinol (Oxf) 83:849-60 (2015) doi:10.1111/cen.12849
  Turton JP et al. Novel mutations within the POU1F1 gene associated with variable combined pituitary hormone deficiency. J Clin Endocrinol Metab 90:4762-70 (2005) PMID:15928241 [CPHD1]
  Vallette-Kasic S et al. PROP1 gene screening in patients with multiple pituitary hormone deficiency reveals two sites of hypermutability and a high incidence of corticotroph deficiency. J Clin Endocrinol Metab 86:4529-35 (2001) PMID:11549703 [CPHD2]
  Pfaeffle RW et al. Four novel mutations of the LHX3 gene cause combined pituitary hormone deficiencies with or without limited neck rotation. J Clin Endocrinol Metab 92:1909-19 (2007) PMID:17327381 [CPHD3]
  Machinis K et al. Syndromic short stature in patients with a germline mutation in the LIM homeobox LHX4. Am J Hum Genet 69:961-8 (2001) PMID:11567216 [CPHD4]
  Thomas PQ et al. Heterozygous HESX1 mutations associated with isolated congenital pituitary hypoplasia and septo-optic dysplasia. Hum Mol Genet 10:39-45 (2001) PMID:11136712 [CPHD5]
  Diaczok D et al. A novel dominant negative mutation of OTX2 associated with combined pituitary hormone deficiency. J Clin Endocrinol Metab 93:4351-9 (2008) PMID:18728160 [CPHD6]
  Verberne EA et al. Expanding the phenotype of biallelic RNPC3 variants associated with growth hormone deficiency. Am J Med Genet A 182:1952-1956 (2020) PMID:32462814 [CPHD7]
  Bashamboo A et al. Mutations in the Human ROBO1 Gene in Pituitary Stalk Interruption Syndrome. J Clin Endocrinol Metab 102:2401-2406 (2017) PMID:28402530 [CPHD8]
